Pathway figure: Potential roles of GPR120 and its agonists in the management of diabetes
Paper: Potential roles of GPR120 and its agonists in the management of diabetes. Dan Zhang, et al. Drug Des Devel Ther. 2014;8:1013-1027. PMC4122337, F2
Automatic matches of the figure's words to Homo sapiens gene names (unchecked): TLR2, NLRP3, TAB1, IL1B

Caption: Schematic overview of the GPR120-β-arrestin-2 signaling pathway mediating anti-inflammatory effects.Notes: ω-3 FA-activated GPR120 binds β-arrestin-2, and the resultant complex can interact with TAB1 or NLRP3, leading to inhibition of downstream inflammatory signals, which produce insulin resistance. aHHcy in adipose tissue. bInsulin resistance in liver and adipose tissue.Abbreviations: ω-3 FAs, ω-3 fatty acids; Akt, protein kinase B; COX-2, cyclooxygenase 2; ER, endoplasmic reticulum; GPR120, G-protein coupled receptor 120; GSIS, glucose-stimulated insulin secretion; HHcy, hyperhomocysteinemia; IKK, IκB kinase; IL, interleukin; iNOS, inducible nitric oxide synthase; IRI, ischemia-reperfusion injury; IRS, insulin receptor substrate; JNK, c-Jun N-terminal kinase; NLRP3, nucleotide-binding oligomerization leucine-rich repeat and pyrin domains-containing protein 3; MCP-1, monocyte chemotactic protein-1; mPGES-1, microsomal prostaglandin E synthase-1; PGE2, prostaglandin E2; TAB1, TAK1-binding protein 1; TAK1, transforming growth factor-β activated kinase 1; TLR2/3/4, toll-like receptor 2/3/4; TNF-α, tumor necrosis factor α.
